Lipoprotein biosynthesis (diacylglyceryl transfer) in Francisella tularensis subsp. tularensis (strain SCHU S4 / Schu 4)

Class: Protein modification

Member: Phosphatidylglycerol--prolipoprotein diacylglyceryl transferase, gene lgt (FTT_1228), UniProt Q5NFK6, EC 2.5.1.145
  L-cysteinyl-[prolipoprotein] + a 1,2-diacyl-sn-glycero-3-phospho-(1'-sn-glycerol) = an S-1,2-diacyl-sn-glyceryl-L-cysteinyl-[prolipoprotein] + sn-glycerol 1-phosphate + H(+) [RHEA:56712]
  Location: Cell inner membrane; Multi-pass membrane protein
  Evidence for the pathway: by sequence model
